microRNA: hsa-miR-551b-3p
Species: Mus musculus
Database: miRTarBase
Content: experimentally tested microRNA to target interactions; genes are those of the organism named

Weak evidence from HITS-CLIP聽, PMID 24038734 (1):
Ankrd69
